# SALL4A

Organism: Homo sapiens
Source: TRRUST v2
Content: regulatory links found by sentence-based text mining and checked by hand

Activated targets (1):
- ABCA3 (ATP binding cassette subfamily A member 3): PMID 21526180

Targets, direction not stated (1):
- ABCG2 (ATP binding cassette subfamily G member 2 (JR blood group)): PMID 21526180
